Hayer2005_AMPAR_CaMKII_strong_coupling (BioModels MODEL9087255381) (part 1 of 7)

Publication: PMID 16110334

Compartments: default_compartment (size 1e-18); geometry (size 9e-17); geometry_sbo_1_sbc_ (size 1e-17); geometry_sbo_2_sbc_ (size 5e-15)

Species
- CaM_minus_Ca4 [geometry]: initial 0
- PP1_minus_active [geometry]: initial 1.8
- PP1_minus_active_slash_Deph_minus_thr286_slash_Deph_minus_thr286_cplx [geometry]: initial 0
- PP1_minus_active_slash_Deph_minus_thr286b_slash_Deph_minus_thr286b_cplx [geometry]: initial 0
- PP1_minus_active_slash_Deph_minus_thr305_slash_Deph_minus_thr305_cplx [geometry]: initial 0
- PP1_minus_active_slash_Deph_minus_thr286c_slash_Deph_minus_thr286c_cplx [geometry]: initial 0
- PP1_minus_active_slash_Deph_minus_thr305a_slash_Deph_minus_thr305a_cplx [geometry]: initial 0
- cAMP [geometry]: initial 0
- Ca [geometry]: initial 0.08
- PKA_minus_active [geometry]: initial 0
- PKA_minus_active_slash_phosph_minus_PDE_slash_phosph_minus_PDE_cplx [geometry]: initial 0
- PKA_minus_active_slash_PKA_minus_phosph_minus_I1_slash_PKA_minus_phosph_minus_I1_cplx [geometry]: initial 0
- PKA_minus_active_slash_PKA_minus_phosph_minus_I1_PSD_slash_PKA_minus_phosph_minus_I1_PSD_cplx [geometry]: initial 0
- PKA_minus_active_slash_PKA_sbo_17_sbc__slash_PKA_sbo_17_sbc__cplx [geometry]: initial 0
- PKA_minus_active_slash_PKA_sbo_16_sbc__slash_PKA_sbo_16_sbc__cplx [geometry]: initial 0
- PKA_minus_active_slash_PKA_sbo_18_sbc__slash_PKA_sbo_18_sbc__cplx [geometry]: initial 0
- PKA_minus_active_slash_PKA_sbo_19_sbc__slash_PKA_sbo_19_sbc__cplx [geometry]: initial 0
- PKA_minus_active_slash_PKA_sbo_20_sbc__slash_PKA_sbo_20_sbc__cplx [geometry]: initial 0
- PKA_minus_active_slash_PKA_sbo_21_sbc__slash_PKA_sbo_21_sbc__cplx [geometry]: initial 0
- PKA_minus_active_slash_PKA_sbo_22_sbc__slash_PKA_sbo_22_sbc__cplx [geometry]: initial 0
- PKA_minus_active_slash_PKA_sbo_23_sbc__slash_PKA_sbo_23_sbc__cplx [geometry]: initial 0
- PKA_minus_active_slash_PKA_sbo_24_sbc__slash_PKA_sbo_24_sbc__cplx [geometry]: initial 0
- PKA_minus_active_slash_PKA_sbo_25_sbc__slash_PKA_sbo_25_sbc__cplx [geometry]: initial 0
- PKA_minus_active_slash_PKA_sbo_26_sbc__slash_PKA_sbo_26_sbc__cplx [geometry]: initial 0
- PKA_minus_active_slash_PKA_sbo_27_sbc__slash_PKA_sbo_27_sbc__cplx [geometry]: initial 0
- PKA_minus_active_slash_PKA_sbo_28_sbc__slash_PKA_sbo_28_sbc__cplx [geometry]: initial 0
- PKA_minus_active_slash_PKA_sbo_29_sbc__slash_PKA_sbo_29_sbc__cplx [geometry]: initial 0
- PKA_minus_active_slash_PKA_sbo_30_sbc__slash_PKA_sbo_30_sbc__cplx [geometry]: initial 0
- PKA_minus_active_slash_PKA_sbo_31_sbc__slash_PKA_sbo_31_sbc__cplx [geometry]: initial 0
- PKA_minus_active_slash_PKA_slash_PKA_cplx [geometry]: initial 0
- PKA_minus_active_slash_PKA_sbo_1_sbc__slash_PKA_sbo_1_sbc__cplx [geometry]: initial 0
- PKA_minus_active_slash_PKA_sbo_2_sbc__slash_PKA_sbo_2_sbc__cplx [geometry]: initial 0
- PKA_minus_active_slash_PKA_sbo_3_sbc__slash_PKA_sbo_3_sbc__cplx [geometry]: initial 0
- PKA_minus_active_slash_PKA_sbo_4_sbc__slash_PKA_sbo_4_sbc__cplx [geometry]: initial 0
- PKA_minus_active_slash_PKA_sbo_5_sbc__slash_PKA_sbo_5_sbc__cplx [geometry]: initial 0
- PKA_minus_active_slash_PKA_sbo_6_sbc__slash_PKA_sbo_6_sbc__cplx [geometry]: initial 0
- PKA_minus_active_slash_PKA_sbo_7_sbc__slash_PKA_sbo_7_sbc__cplx [geometry]: initial 0
- PKA_minus_active_slash_PKA_sbo_8_sbc__slash_PKA_sbo_8_sbc__cplx [geometry]: initial 0
- PKA_minus_active_slash_PKA_sbo_9_sbc__slash_PKA_sbo_9_sbc__cplx [geometry]: initial 0
- PKA_minus_active_slash_PKA_sbo_10_sbc__slash_PKA_sbo_10_sbc__cplx [geometry]: initial 0
- PKA_minus_active_slash_PKA_sbo_11_sbc__slash_PKA_sbo_11_sbc__cplx [geometry]: initial 0
- PKA_minus_active_slash_PKA_sbo_12_sbc__slash_PKA_sbo_12_sbc__cplx [geometry]: initial 0
- PKA_minus_active_slash_PKA_sbo_13_sbc__slash_PKA_sbo_13_sbc__cplx [geometry]: initial 0
- PKA_minus_active_slash_PKA_sbo_14_sbc__slash_PKA_sbo_14_sbc__cplx [geometry]: initial 0
- PKA_minus_active_slash_PKA_sbo_15_sbc__slash_PKA_sbo_15_sbc__cplx [geometry]: initial 0
- CaMKII_slash_CaMKII [geometry]: initial 20
- CaMKII_slash_CaMKII_minus_CaM [geometry]: initial 0
- CaMKII_slash_CaMKII_minus_thr286_star__minus_CaM [geometry]: initial 0
- CaMKII_slash_CaMKII_star__star__star_ [geometry]: initial 0
- CaMKII_slash_CaMKII_minus_thr286 [geometry]: initial 0
- CaMKII_slash_tot_CaM_CaMKII_slash_CaM_act_305_slash_CaM_act_305_cplx [geometry]: initial 6.3263e-11
- CaMKII_slash_tot_CaM_CaMKII_slash_CaM_act_286_slash_CaM_act_286_cplx [geometry]: initial 2.44537e-08
- CaMKII_slash_tot_autonomous_CaMKII_slash_auton_305_slash_auton_305_cplx [geometry]: initial 4.90056e-08
- CaMKII_slash_tot_autonomous_CaMKII_slash_auton_286_slash_auton_286_cplx [geometry]: initial 1.89444e-05
- CaMKII_slash_CaMK_minus_thr305 [geometry]: initial 0
- CaM_slash_CaM [geometry]: initial 26.3333
- CaM_slash_neurogranin_minus_CaM [geometry]: initial 0
- CaM_slash_neurogranin_star_ [geometry]: initial 0
- CaM_slash_neurogranin [geometry]: initial 10
- CaM_slash_CaM_minus_PSD [geometry_sbo_1_sbc_]: initial 26.3333
- CaM_slash_neurogranin_minus_CaM_PSD [geometry_sbo_1_sbc_]: initial 0
- CaM_slash_neurogranin_PSD [geometry_sbo_1_sbc_]: initial 10
- CaM_slash_neurogranin_star__PSD [geometry_sbo_1_sbc_]: initial 0
- CaM_minus_Ca3 [geometry]: initial 0
- CaM_minus_TR2_minus_Ca2 [geometry]: initial 0
- PP1_slash_I1 [geometry]: initial 1.8
- PP1_slash_I1_star_ [geometry]: initial 0
- PP1_slash_PP1_minus_I1_star_ [geometry]: initial 0
- PP1_slash_PP1_minus_I1 [geometry]: initial 0
- PP2A [geometry]: initial 0.111111
- PP2A_slash_PP2A_minus_dephosph_minus_I1_slash_PP2A_minus_dephosph_minus_I1_cplx [geometry]: initial 1.99333e-06
- PP2A_slash_PP2A_minus_dephosph_minus_PP1_minus_I_star__slash_PP2A_minus_dephosph_minus_PP1_minus_I_star__cplx [geometry]: initial 0.00691
- PP2A_slash_PP2A_minus_dephosph_minus_I1_PSD_slash_PP2A_minus_dephosph_minus_I1_PSD_cplx [geometry]: initial 2.21556e-07
- PP2A_slash_PP2A_minus_dephosph_minus_PP1_minus_I_star__PSD_slash_PP2A_minus_dephosph_minus_PP1_minus_I_star__PSD_cplx [geometry]: initial 0.00127907
- CaNAB_minus_Ca4 [geometry]: initial 0
- CaNAB_minus_Ca4_slash_dephosph_inhib1_noCaM_slash_dephosph_inhib1_noCaM_cplx [geometry]: initial 0
- CaNAB_minus_Ca4_slash_dephosph_inhib1_noCaM_PSD_slash_dephosph_inhib1_noCaM_PSD_cplx [geometry]: initial 0
- PP2B_slash_CaNAB [geometry]: initial 1
- PP2B_slash_CaNAB_minus_Ca2 [geometry]: initial 0
- PKA_slash_R2C2 [geometry]: initial 0.5
- PKA_slash_R2C2_minus_cAMP [geometry]: initial 0
- PKA_slash_R2C2_minus_cAMP2 [geometry]: initial 0
- PKA_slash_R2C2_minus_cAMP3 [geometry]: initial 0
- PKA_slash_R2C2_minus_cAMP4 [geometry]: initial 0
- PKA_slash_R2C_minus_cAMP4 [geometry]: initial 0
- PKA_slash_R2_minus_cAMP4 [geometry]: initial 0
- PKA_slash_PKA_minus_inhibitor [geometry]: initial 0.259259
- PKA_slash_inhibited_minus_PKA [geometry]: initial 0
- AC_slash_AC1_minus_CaM [geometry]: initial 0
- AC_slash_AC1 [geometry]: initial 0.0740741
- AC_slash_AC2_star_ [geometry]: initial 0
- AC_slash_AC2 [geometry]: initial 0.0740741
- AC_slash_AMP [geometry]: initial 0
- AC_slash_cAMP_minus_PDE [geometry]: initial 0.555556
- AC_slash_cAMP_minus_PDE_slash_PDE_slash_PDE_cplx [geometry]: initial 0
- AC_slash_cAMP_minus_PDE_star_ [geometry]: initial 0
- AC_slash_cAMP_minus_PDE_star__slash_PDE_star__slash_PDE_star__cplx [geometry]: initial 0
- AC_slash_PDE1 [geometry]: initial 2.59259
- AC_slash_PDE1_slash_PDE1_slash_PDE1_cplx [geometry]: initial 0
- AC_slash_CaM_dot_PDE1 [geometry]: initial 0
- AC_slash_CaM_dot_PDE1_slash_CaM_dot_PDE1_slash_CaM_dot_PDE1_cplx [geometry]: initial 0
- AC_slash_cAMP_in_dend [geometry_sbo_2_sbc_]: initial 0
- CaMKII_minus_thr286_minus_CaM_minus_PSD [geometry_sbo_1_sbc_]: initial 0
- CaMKII_minus_CaM_minus_PSD [geometry_sbo_1_sbc_]: initial 0
- CaMKII_minus_thr286_minus_PSD [geometry_sbo_1_sbc_]: initial 0
- CaMKII_minus_PSD [geometry_sbo_1_sbc_]: initial 0
- CaMKII_star__star__star__minus_PSD [geometry_sbo_1_sbc_]: initial 0
- tot_minus_auto_minus_PSD_slash_auton_minus_305_minus_PSD_slash_auton_minus_305_minus_PSD_cplx [geometry_sbo_1_sbc_]: initial 0
- tot_minus_auto_minus_PSD_slash_auton_minus_286_minus_PSD_slash_auton_minus_286_minus_PSD_cplx [geometry_sbo_1_sbc_]: initial 0
- tot_minus_auto_minus_PSD_slash_auton_minus_autoph_slash_auton_minus_autoph_cplx [geometry_sbo_1_sbc_]: initial 0
- CaM_minus_TR2_minus_Ca2_minus_PSD [geometry_sbo_1_sbc_]: initial 0
- CaM_minus_Ca3_minus_PSD [geometry_sbo_1_sbc_]: initial 0.00254583
- CaM_minus_Ca4_minus_PSD [geometry_sbo_1_sbc_]: initial 0
- Ca_minus_PSD [geometry_sbo_1_sbc_]: initial 0.08
- actCaMKII_minus_PSD_slash_CaMKII_slash_CaMKII_cplx [geometry_sbo_1_sbc_]: initial 7.1375e-215
- actCaMKII_minus_PSD_slash_CaMKII_sbo_1_sbc__slash_CaMKII_sbo_1_sbc__cplx [geometry_sbo_1_sbc_]: initial 3.588e-215
- actCaMKII_minus_PSD_slash_CaMKII_sbo_2_sbc__slash_CaMKII_sbo_2_sbc__cplx [geometry_sbo_1_sbc_]: initial 3.588e-215
- actCaMKII_minus_PSD_slash_CaMKII_sbo_3_sbc__slash_CaMKII_sbo_3_sbc__cplx [geometry_sbo_1_sbc_]: initial 1.80017e-215
- actCaMKII_minus_PSD_slash_CaMKII_sbo_4_sbc__slash_CaMKII_sbo_4_sbc__cplx [geometry_sbo_1_sbc_]: initial 7.1375e-215
- actCaMKII_minus_PSD_slash_CaMKII_sbo_5_sbc__slash_CaMKII_sbo_5_sbc__cplx [geometry_sbo_1_sbc_]: initial 3.588e-215
- actCaMKII_minus_PSD_slash_CaMKII_sbo_6_sbc__slash_CaMKII_sbo_6_sbc__cplx [geometry_sbo_1_sbc_]: initial 3.588e-215
- actCaMKII_minus_PSD_slash_CaMKII_sbo_7_sbc__slash_CaMKII_sbo_7_sbc__cplx [geometry_sbo_1_sbc_]: initial 1.80017e-215
- actCaMKII_minus_PSD_slash_CaMKII_sbo_8_sbc__slash_CaMKII_sbo_8_sbc__cplx [geometry_sbo_1_sbc_]: initial 4.06667e-215
- actCaMKII_minus_PSD_slash_CaMKII_sbo_9_sbc__slash_CaMKII_sbo_9_sbc__cplx [geometry_sbo_1_sbc_]: initial 2.04433e-215
- actCaMKII_minus_PSD_slash_CaMKII_sbo_10_sbc__slash_CaMKII_sbo_10_sbc__cplx [geometry_sbo_1_sbc_]: initial 2.04433e-215
- actCaMKII_minus_PSD_slash_CaMKII_sbo_11_sbc__slash_CaMKII_sbo_11_sbc__cplx [geometry_sbo_1_sbc_]: initial 1.02567e-215
- actCaMKII_minus_PSD_slash_CaMKII_sbo_12_sbc__slash_CaMKII_sbo_12_sbc__cplx [geometry_sbo_1_sbc_]: initial 4.06667e-215
- actCaMKII_minus_PSD_slash_CaMKII_sbo_13_sbc__slash_CaMKII_sbo_13_sbc__cplx [geometry_sbo_1_sbc_]: initial 2.04433e-215
- actCaMKII_minus_PSD_slash_CaMKII_sbo_14_sbc__slash_CaMKII_sbo_14_sbc__cplx [geometry_sbo_1_sbc_]: initial 2.04433e-215
- actCaMKII_minus_PSD_slash_CaMKII_sbo_15_sbc__slash_CaMKII_sbo_15_sbc__cplx [geometry_sbo_1_sbc_]: initial 1.02567e-215
- PP1_PSD_slash_I1 [geometry_sbo_1_sbc_]: initial 8
- PP1_PSD_slash_I1_star_ [geometry_sbo_1_sbc_]: initial 0
- PP1_PSD_slash_PP1_minus_I1_star_ [geometry_sbo_1_sbc_]: initial 0
- PP1_PSD_slash_PP1_minus_I1 [geometry_sbo_1_sbc_]: initial 0
- PP1_minus_active_PSD [geometry_sbo_1_sbc_]: initial 8
- PP1_minus_active_PSD_slash_Deph_minus_thr286_slash_Deph_minus_thr286_cplx [geometry_sbo_1_sbc_]: initial 0
- PP1_minus_active_PSD_slash_Deph_minus_thr286b_slash_Deph_minus_thr286b_cplx [geometry_sbo_1_sbc_]: initial 0
- PP1_minus_active_PSD_slash_Deph_minus_thr305_slash_Deph_minus_thr305_cplx [geometry_sbo_1_sbc_]: initial 0
- PP1_minus_active_PSD_slash_Deph_minus_thr286c_slash_Deph_minus_thr286c_cplx [geometry_sbo_1_sbc_]: initial 0
- PP1_minus_active_PSD_slash_PP1_slash_PP1_cplx [geometry_sbo_1_sbc_]: initial 0
- PP1_minus_active_PSD_slash_PP1_sbo_1_sbc__slash_PP1_sbo_1_sbc__cplx [geometry_sbo_1_sbc_]: initial 0
- PP1_minus_active_PSD_slash_PP1_sbo_2_sbc__slash_PP1_sbo_2_sbc__cplx [geometry_sbo_1_sbc_]: initial 0
- PP1_minus_active_PSD_slash_PP1_sbo_3_sbc__slash_PP1_sbo_3_sbc__cplx [geometry_sbo_1_sbc_]: initial 0
- PP1_minus_active_PSD_slash_PP1_sbo_4_sbc__slash_PP1_sbo_4_sbc__cplx [geometry_sbo_1_sbc_]: initial 0
- PP1_minus_active_PSD_slash_PP1_sbo_5_sbc__slash_PP1_sbo_5_sbc__cplx [geometry_sbo_1_sbc_]: initial 0
- PP1_minus_active_PSD_slash_PP1_sbo_6_sbc__slash_PP1_sbo_6_sbc__cplx [geometry_sbo_1_sbc_]: initial 0
- PP1_minus_active_PSD_slash_PP1_sbo_7_sbc__slash_PP1_sbo_7_sbc__cplx [geometry_sbo_1_sbc_]: initial 0
- PP1_minus_active_PSD_slash_PP1_sbo_8_sbc__slash_PP1_sbo_8_sbc__cplx [geometry_sbo_1_sbc_]: initial 0
- PP1_minus_active_PSD_slash_PP1_sbo_9_sbc__slash_PP1_sbo_9_sbc__cplx [geometry_sbo_1_sbc_]: initial 0
- PP1_minus_active_PSD_slash_PP1_sbo_10_sbc__slash_PP1_sbo_10_sbc__cplx [geometry_sbo_1_sbc_]: initial 0
- PP1_minus_active_PSD_slash_PP1_sbo_11_sbc__slash_PP1_sbo_11_sbc__cplx [geometry_sbo_1_sbc_]: initial 0
- PP1_minus_active_PSD_slash_PP1_sbo_12_sbc__slash_PP1_sbo_12_sbc__cplx [geometry_sbo_1_sbc_]: initial 0
- PP1_minus_active_PSD_slash_PP1_sbo_13_sbc__slash_PP1_sbo_13_sbc__cplx [geometry_sbo_1_sbc_]: initial 0
- PP1_minus_active_PSD_slash_PP1_sbo_14_sbc__slash_PP1_sbo_14_sbc__cplx [geometry_sbo_1_sbc_]: initial 0
- PP1_minus_active_PSD_slash_PP1_sbo_15_sbc__slash_PP1_sbo_15_sbc__cplx [geometry_sbo_1_sbc_]: initial 0
- PP1_minus_active_PSD_slash_PP1_sbo_16_sbc__slash_PP1_sbo_16_sbc__cplx [geometry_sbo_1_sbc_]: initial 0
- PP1_minus_active_PSD_slash_PP1_sbo_17_sbc__slash_PP1_sbo_17_sbc__cplx [geometry_sbo_1_sbc_]: initial 0
- PP1_minus_active_PSD_slash_PP1_sbo_18_sbc__slash_PP1_sbo_18_sbc__cplx [geometry_sbo_1_sbc_]: initial 0
- PP1_minus_active_PSD_slash_PP1_sbo_19_sbc__slash_PP1_sbo_19_sbc__cplx [geometry_sbo_1_sbc_]: initial 0
- PP1_minus_active_PSD_slash_PP1_sbo_20_sbc__slash_PP1_sbo_20_sbc__cplx [geometry_sbo_1_sbc_]: initial 0
- PP1_minus_active_PSD_slash_PP1_sbo_21_sbc__slash_PP1_sbo_21_sbc__cplx [geometry_sbo_1_sbc_]: initial 0
- PP1_minus_active_PSD_slash_PP1_sbo_22_sbc__slash_PP1_sbo_22_sbc__cplx [geometry_sbo_1_sbc_]: initial 0
- PP1_minus_active_PSD_slash_PP1_sbo_23_sbc__slash_PP1_sbo_23_sbc__cplx [geometry_sbo_1_sbc_]: initial 0
- PP1_minus_active_PSD_slash_PP1_sbo_24_sbc__slash_PP1_sbo_24_sbc__cplx [geometry_sbo_1_sbc_]: initial 0
- PP1_minus_active_PSD_slash_PP1_sbo_25_sbc__slash_PP1_sbo_25_sbc__cplx [geometry_sbo_1_sbc_]: initial 0
- PP1_minus_active_PSD_slash_PP1_sbo_26_sbc__slash_PP1_sbo_26_sbc__cplx [geometry_sbo_1_sbc_]: initial 0
- PP1_minus_active_PSD_slash_PP1_sbo_27_sbc__slash_PP1_sbo_27_sbc__cplx [geometry_sbo_1_sbc_]: initial 0
- PP1_minus_active_PSD_slash_PP1_sbo_28_sbc__slash_PP1_sbo_28_sbc__cplx [geometry_sbo_1_sbc_]: initial 0
- PP1_minus_active_PSD_slash_PP1_sbo_29_sbc__slash_PP1_sbo_29_sbc__cplx [geometry_sbo_1_sbc_]: initial 0
- PP1_minus_active_PSD_slash_PP1_sbo_30_sbc__slash_PP1_sbo_30_sbc__cplx [geometry_sbo_1_sbc_]: initial 0
- PP1_minus_active_PSD_slash_PP1_sbo_31_sbc__slash_PP1_sbo_31_sbc__cplx [geometry_sbo_1_sbc_]: initial 0
- PP1_minus_active_PSD_slash_Deph_minus_thr305a_slash_Deph_minus_thr305a_cplx [geometry_sbo_1_sbc_]: initial 0
- PKC_minus_active [geometry]: initial 0.1
- PKC_minus_active_slash_PKC_minus_phosph_minus_neurogranin_slash_PKC_minus_phosph_minus_neurogranin_cplx [geometry]: initial 0.00538593
- PKC_minus_active_slash_PKC_minus_phosph_minus_ng_minus_CaM_slash_PKC_minus_phosph_minus_ng_minus_CaM_cplx [geometry]: initial 0
- PKC_minus_active_slash_phosph_minus_AC2_slash_phosph_minus_AC2_cplx [geometry]: initial 4.00704e-05
- PKC_minus_active_slash_PKC_minus_phosph_minus_neurogranin_PSD_slash_PKC_minus_phosph_minus_neurogranin_PSD_cplx [geometry]: initial 0
- PKC_minus_active_slash_PKC_minus_phosph_minus_ng_minus_CaM_PSD_slash_PKC_minus_phosph_minus_ng_minus_CaM_PSD_cplx [geometry]: initial 0
- AMPAR_slash_GluR23_M [geometry_sbo_1_sbc_]: initial 3.5
- AMPAR_slash_GluR23_I [geometry]: initial 0.0925926
- AMPAR_slash_A_B [geometry]: initial 0
- AMPAR_slash_A831_star__B [geometry]: initial 0
- AMPAR_slash_A845_star__B [geometry]: initial 0
- AMPAR_slash_A831_star_845_star__B [geometry]: initial 0
- AMPAR_slash_A_B845_star_ [geometry]: initial 0
- AMPAR_slash_A845_star__B845_star_ [geometry]: initial 0
- AMPAR_slash_A831_star_845_star__B845_star_ [geometry]: initial 0
- AMPAR_slash_A845_star__B831_star_845_star_ [geometry]: initial 0
- AMPAR_slash_A835_star_845_star__B835_star_845_star_ [geometry]: initial 0
- AMPAR_slash_A_B831_star_845_star_ [geometry]: initial 0
- AMPAR_slash_A831_star__B831_star_845_star_ [geometry]: initial 0
- AMPAR_slash_A_B831_star_ [geometry]: initial 0
- AMPAR_slash_A845_star__B831_star_ [geometry]: initial 0
- AMPAR_slash_A831_star__B831_star_ [geometry]: initial 0
- AMPAR_slash_A831_star_845_star__B831_star_ [geometry]: initial 0
- AMPAR_slash_A831_star__B845_star_ [geometry]: initial 0
- NMDAR [geometry_sbo_1_sbc_]: initial 120
- CaM_Ca_n_minus_CaNAB [geometry]: initial 0
- CaM_Ca_n_minus_CaNAB_slash_dephosph_neurogranin_slash_dephosph_neurogranin_cplx [geometry]: initial 0
- CaM_Ca_n_minus_CaNAB_slash_dephosph_inhib1_slash_dephosph_inhib1_cplx [geometry]: initial 0
- CaM_Ca_n_minus_CaNAB_slash_dephosph_minus_PP1_minus_I_star__slash_dephosph_minus_PP1_minus_I_star__cplx [geometry]: initial 0
- CaM_Ca_n_minus_CaNAB_slash_dephosph_inhib1_PSD_slash_dephosph_inhib1_PSD_cplx [geometry]: initial 0
- CaM_Ca_n_minus_CaNAB_slash_dephosph_minus_PP1_minus_I_star__PSD_slash_dephosph_minus_PP1_minus_I_star__PSD_cplx [geometry]: initial 0
- CaM_Ca_n_minus_CaNAB_slash_PP2B_sbo_17_sbc__slash_PP2B_sbo_17_sbc__cplx [geometry]: initial 0
- CaM_Ca_n_minus_CaNAB_slash_PP2B_sbo_18_sbc__slash_PP2B_sbo_18_sbc__cplx [geometry]: initial 0
- CaM_Ca_n_minus_CaNAB_slash_PP2B_sbo_19_sbc__slash_PP2B_sbo_19_sbc__cplx [geometry]: initial 0
- CaM_Ca_n_minus_CaNAB_slash_PP2B_sbo_20_sbc__slash_PP2B_sbo_20_sbc__cplx [geometry]: initial 0
- CaM_Ca_n_minus_CaNAB_slash_PP2B_sbo_21_sbc__slash_PP2B_sbo_21_sbc__cplx [geometry]: initial 0
- CaM_Ca_n_minus_CaNAB_slash_PP2B_sbo_22_sbc__slash_PP2B_sbo_22_sbc__cplx [geometry]: initial 0
- CaM_Ca_n_minus_CaNAB_slash_PP2B_sbo_23_sbc__slash_PP2B_sbo_23_sbc__cplx [geometry]: initial 0
- CaM_Ca_n_minus_CaNAB_slash_PP2B_sbo_24_sbc__slash_PP2B_sbo_24_sbc__cplx [geometry]: initial 0
- CaM_Ca_n_minus_CaNAB_slash_PP2B_sbo_25_sbc__slash_PP2B_sbo_25_sbc__cplx [geometry]: initial 0
- CaM_Ca_n_minus_CaNAB_slash_PP2B_sbo_26_sbc__slash_PP2B_sbo_26_sbc__cplx [geometry]: initial 0
- CaM_Ca_n_minus_CaNAB_slash_PP2B_sbo_27_sbc__slash_PP2B_sbo_27_sbc__cplx [geometry]: initial 0
- CaM_Ca_n_minus_CaNAB_slash_PP2B_sbo_28_sbc__slash_PP2B_sbo_28_sbc__cplx [geometry]: initial 0
- CaM_Ca_n_minus_CaNAB_slash_PP2B_sbo_29_sbc__slash_PP2B_sbo_29_sbc__cplx [geometry]: initial 0
- CaM_Ca_n_minus_CaNAB_slash_PP2B_sbo_30_sbc__slash_PP2B_sbo_30_sbc__cplx [geometry]: initial 0
- CaM_Ca_n_minus_CaNAB_slash_PP2B_sbo_31_sbc__slash_PP2B_sbo_31_sbc__cplx [geometry]: initial 0
- CaM_Ca_n_minus_CaNAB_slash_PP2B_sbo_32_sbc__slash_PP2B_sbo_32_sbc__cplx [geometry]: initial 0
- CaM_Ca_n_minus_CaNAB_slash_PP2B_slash_PP2B_cplx [geometry]: initial 0
- CaM_Ca_n_minus_CaNAB_slash_PP2B_sbo_1_sbc__slash_PP2B_sbo_1_sbc__cplx [geometry]: initial 0
- CaM_Ca_n_minus_CaNAB_slash_PP2B_sbo_2_sbc__slash_PP2B_sbo_2_sbc__cplx [geometry]: initial 0
- CaM_Ca_n_minus_CaNAB_slash_PP2B_sbo_3_sbc__slash_PP2B_sbo_3_sbc__cplx [geometry]: initial 0
- CaM_Ca_n_minus_CaNAB_slash_PP2B_sbo_4_sbc__slash_PP2B_sbo_4_sbc__cplx [geometry]: initial 0
- CaM_Ca_n_minus_CaNAB_slash_PP2B_sbo_5_sbc__slash_PP2B_sbo_5_sbc__cplx [geometry]: initial 0
- CaM_Ca_n_minus_CaNAB_slash_PP2B_sbo_6_sbc__slash_PP2B_sbo_6_sbc__cplx [geometry]: initial 0
- CaM_Ca_n_minus_CaNAB_slash_PP2B_sbo_7_sbc__slash_PP2B_sbo_7_sbc__cplx [geometry]: initial 0
- CaM_Ca_n_minus_CaNAB_slash_PP2B_sbo_8_sbc__slash_PP2B_sbo_8_sbc__cplx [geometry]: initial 0
- CaM_Ca_n_minus_CaNAB_slash_PP2B_sbo_9_sbc__slash_PP2B_sbo_9_sbc__cplx [geometry]: initial 0
- CaM_Ca_n_minus_CaNAB_slash_PP2B_sbo_10_sbc__slash_PP2B_sbo_10_sbc__cplx [geometry]: initial 0
- CaM_Ca_n_minus_CaNAB_slash_PP2B_sbo_11_sbc__slash_PP2B_sbo_11_sbc__cplx [geometry]: initial 0
- CaM_Ca_n_minus_CaNAB_slash_PP2B_sbo_12_sbc__slash_PP2B_sbo_12_sbc__cplx [geometry]: initial 0
- CaM_Ca_n_minus_CaNAB_slash_PP2B_sbo_13_sbc__slash_PP2B_sbo_13_sbc__cplx [geometry]: initial 0
- CaM_Ca_n_minus_CaNAB_slash_PP2B_sbo_14_sbc__slash_PP2B_sbo_14_sbc__cplx [geometry]: initial 0
- CaM_Ca_n_minus_CaNAB_slash_PP2B_sbo_15_sbc__slash_PP2B_sbo_15_sbc__cplx [geometry]: initial 0
- CaM_Ca_n_minus_CaNAB_slash_dephosph_neurogranin_PSD_slash_dephosph_neurogranin_PSD_cplx [geometry]: initial 0
- basal_CaMKII_PSD [geometry_sbo_1_sbc_]: initial 2
- Anchor [geometry_sbo_1_sbc_]: initial 27.3333
- tot_minus_CaM_minus_CaMKII_minus_PSD_slash_CaM_minus_act_minus_305_minus_PSD_slash_CaM_minus_act_minus_305_minus_PSD_cplx [geometry_sbo_1_sbc_]: initial 0
- tot_minus_CaM_minus_CaMKII_minus_PSD_slash_CaM_minus_act_minus_286_minus_PSD_slash_CaM_minus_act_minus_286_minus_PSD_cplx [geometry_sbo_1_sbc_]: initial 0
- tot_minus_CaM_minus_CaMKII_minus_PSD_slash_CaM_act_autoph_slash_CaM_act_autoph_cplx [geometry_sbo_1_sbc_]: initial 0
- AMPAR_memb_slash_A_B [geometry_sbo_1_sbc_]: initial 0
- AMPAR_memb_slash_A831_star__B [geometry_sbo_1_sbc_]: initial 0
- AMPAR_memb_slash_A_B831_star_ [geometry_sbo_1_sbc_]: initial 0
- AMPAR_memb_slash_A831_star__B831_star_ [geometry_sbo_1_sbc_]: initial 0
- AMPAR_memb_slash_A845_star__B [geometry_sbo_1_sbc_]: initial 0
- AMPAR_memb_slash_A831_star_845_star__B [geometry_sbo_1_sbc_]: initial 0
- AMPAR_memb_slash_A831_star_845_star__B831_star_ [geometry_sbo_1_sbc_]: initial 0
- AMPAR_memb_slash_A_B845_star_ [geometry_sbo_1_sbc_]: initial 0
- AMPAR_memb_slash_A845_star__B831_star_ [geometry_sbo_1_sbc_]: initial 0
- AMPAR_memb_slash_A845_star__B845_star_ [geometry_sbo_1_sbc_]: initial 0
- AMPAR_memb_slash_A831_star__B845_star_ [geometry_sbo_1_sbc_]: initial 0
- AMPAR_memb_slash_A_B831_star_845_star_ [geometry_sbo_1_sbc_]: initial 0
- AMPAR_memb_slash_A831_star__B831_star_845_star_ [geometry_sbo_1_sbc_]: initial 0
- AMPAR_memb_slash_A831_star_845_star__B845_star_ [geometry_sbo_1_sbc_]: initial 0
- AMPAR_memb_slash_A845_star__B831_star_845_star_ [geometry_sbo_1_sbc_]: initial 0
- AMPAR_memb_slash_A835_star_845_star__B835_star_845_star_ [geometry_sbo_1_sbc_]: initial 0
- CaMKII_minus_thr305_minus_PSD [geometry_sbo_1_sbc_]: initial 0
- AC_slash_ATP [geometry]: initial 2000; fixed. ATP is present in all cells between 2 and 10 mM. See Lehninger
- temp_minus_PIP2 [geometry]: initial 2.5; fixed. This isn\'t explicitly present in the M&L model, but is obviously needed. I assume its conc is fixed at 1uM for now, which is a bit high. PLA2 is stim 7x by PIP2 @ 0.5 uM (Leslie and Channon BBA 1045:261(1990) Leslie and Channon say PIP2 is present at 0.1 - 0.2mol% range in membs, which comes to 50 nM. Ref is Majerus et al Cell 37 pp 701-703 1984 Lets use a lower level of 30 nM, same ref....
- AMPAR_slash_AMPAR_deg [geometry]: initial 0; fixed
- basal_CaMKII_cyt [geometry]: initial 2; fixed
- PKC_minus_control [geometry]: initial 0.1; fixed
- Ca_control_cyt [geometry]: initial 0.08; fixed
- Ca_control_PSD [geometry_sbo_1_sbc_]: initial 0.08; fixed
- basal_CaMKII_PSD_control [geometry_sbo_1_sbc_]: initial 2; fixed
- AMPAR_bulk [geometry_sbo_2_sbc_]: initial 0.00925933; fixed
- CaMKII_slash_tot_CaM_CaMKII [geometry]: initial 0; fixed
- CaMKII_slash_tot_autonomous_CaMKII [geometry]: initial 2; fixed
- Ser845 [geometry_sbo_1_sbc_]: initial 0
- tot_minus_auto_minus_PSD [geometry_sbo_1_sbc_]: initial 2; fixed
- num_286P_minus_PSD [geometry_sbo_1_sbc_]: initial 0
- actCaMKII_minus_PSD [geometry_sbo_1_sbc_]: initial 2; fixed
- tot_CaMKII_PSD [geometry_sbo_1_sbc_]: initial 2
- tot_CaMKII_cyt [geometry]: initial 22
- AMPAR_slash_total_mem [geometry_sbo_1_sbc_]: initial 0
- I_845_minus_P [geometry]: initial 0
- tot_I_GluR12 [geometry]: initial 0
- total_Int [geometry]: initial 0
- Ser845_minus_P [geometry_sbo_1_sbc_]: initial 0
- Ser845_minus_PP [geometry_sbo_1_sbc_]: initial 0
- Ser831 [geometry_sbo_1_sbc_]: initial 0
- Ser831_minus_P [geometry_sbo_1_sbc_]: initial 0
- Ser831_minus_PP [geometry_sbo_1_sbc_]: initial 0
- tot_mem_GluR12 [geometry_sbo_1_sbc_]: initial 0
- act_CaMKII_cyt [geometry]: initial 2
- I_845 [geometry]: initial 0
- I_845_PP [geometry]: initial 0
- tot_minus_CaM_minus_CaMKII_minus_PSD [geometry_sbo_1_sbc_]: initial 0; fixed

Reactions
1. PP1_slash_Inact_minus_PP1: PP1_slash_I1_star_ [geometry] + PP1_minus_active [geometry] <=> PP1_slash_PP1_minus_I1_star_ [geometry]
   rate = kf * PP1_slash_I1_star_ * PP1_minus_active - kb * PP1_slash_PP1_minus_I1_star_
   with kf = 4.49983e-14 litre^2 10^-6 mole^-1 second^-1, kb = 9e-18 litre second^-1
   K inhib = 1nM from Cohen Ann Rev Bioch 1989, 4 nM from Foukes et al Assume 2 nM. kf /kb = 8.333e-4
2. CaMKII_slash_CaMKII_minus_bind_minus_CaM: CaM_minus_Ca4 [geometry] + CaMKII_slash_CaMKII [geometry] <=> CaMKII_slash_CaMKII_minus_CaM [geometry]
   rate = kf * CaM_minus_Ca4 * CaMKII_slash_CaMKII - kb * CaMKII_slash_CaMKII_minus_CaM
   with kf = 4.49997e-15 litre^2 10^-6 mole^-1 second^-1, kb = 4.5e-16 litre second^-1
   This is tricky. There is some cooperativity here arising from interactions between the subunits of the CAMKII holoenzyme. However, the stoichiometry is 1. Kb/Kf = 6e4 #/cell. Rate is fast (see Hanson et al Neuron 12 943-956 1994) so lets say kb = 10. This gives kf = 1.6667e-4 H&S AnnRev Biochem 92 give tau for dissoc as 0.2 sec at low Ca, 0.4 at high. Low Ca = 100 nM = physiol.
3. CaMKII_slash_CaMK_minus_thr286_minus_bind_minus_CaM: CaMKII_slash_CaMKII_minus_thr286 [geometry] + CaM_minus_Ca4 [geometry] <=> CaMKII_slash_CaMKII_minus_thr286_star__minus_CaM [geometry]
   rate = kf * CaMKII_slash_CaMKII_minus_thr286 * CaM_minus_Ca4 - kb * CaMKII_slash_CaMKII_minus_thr286_star__minus_CaM
   with kf = 9.00169e-14 litre^2 10^-6 mole^-1 second^-1, kb = 9e-18 litre second^-1
   Affinity is up 1000X. Time to release is about 20 sec, so the kb is OK at 0.1 This makes Kf around 1.6666e-3
4. CaM_slash_CaM_minus_TR2_minus_bind_minus_Ca: CaM_slash_CaM [geometry] + 2 Ca [geometry] <=> CaM_minus_TR2_minus_Ca2 [geometry]
   rate = kf * CaM_slash_CaM * Ca^2 - kb * CaM_minus_TR2_minus_Ca2
   with kf = 6.47991e-15 litre^3 10^-6 mole^-2 second^-1, kb = 6.48e-15 litre second^-1
   Lets use the fast rate consts here. Since the rates are so different, I am not sure whether the order is relevant. These correspond to the TR2C fragment. We use the Martin et al rates here, plus the Drabicowski binding consts. All are scaled by 3X to cell temp. kf = 2e-10 kb = 72 Stemmer & Klee: K1=.9, K2=1.1. Assume 1.0uM for both. kb/kf=3.6e11. If kb=72, kf = 2e-10 (Exactly the same !)....
5. CaM_slash_CaM_minus_TR2_minus_Ca2_minus_bind_minus_Ca: CaM_minus_TR2_minus_Ca2 [geometry] + Ca [geometry] <=> CaM_minus_Ca3 [geometry]
   rate = kf * CaM_minus_TR2_minus_Ca2 * Ca - kb * CaM_minus_Ca3
   with kf = 3.24002e-16 litre^2 10^-6 mole^-1 second^-1, kb = 9e-16 litre second^-1
   K3 = 21.5, K4 = 2.8. Assuming that the K4 step happens first, we get kb/kf = 2.8 uM = 1.68e6 so kf =6e-6 assuming kb = 10
6. CaM_slash_neurogranin_minus_bind_minus_CaM: CaM_slash_neurogranin [geometry] + CaM_slash_CaM [geometry] <=> CaM_slash_neurogranin_minus_CaM [geometry]
   rate = kf * CaM_slash_neurogranin * CaM_slash_CaM - kb * CaM_slash_neurogranin_minus_CaM
   with kf = 2.70002e-17 litre^2 10^-6 mole^-1 second^-1, kb = 9e-17 litre second^-1
   Surprisingly, no direct info on rates from neurogranin at this time. These rates are based on GAP-43 binding studies. As GAP-43 and neurogranin share near identity in the CaM/PKC binding regions, and also similarity in phosph and dephosph rates, I am borrowing GAP-43 kinetic info. See Alexander et al JBC 262:13 6108-6113 1987
7. CaM_slash_dephosph_minus_neurogranin: CaM_slash_neurogranin_star_ [geometry] <=> CaM_slash_neurogranin [geometry]
   rate = kf * CaM_slash_neurogranin_star_ - kb * CaM_slash_neurogranin
   with kf = 4.5e-19 litre second^-1, kb = 0 litre second^-1
   This is put in to keep the basal levels of neurogranin* experimentally reasonable. From various papers, specially Ramakers et al JBC 270:23 1995 13892-13898, it looks like the basal level of phosph is between 20 and 40%. I est around 25 % The kf of 0.005 gives around this level at basal PKC activity levels of 0.1 uM active PKC.
8. CaM_slash_CaM_minus_TR2_minus_bind_minus_Ca_minus_PSD: CaM_slash_CaM_minus_PSD [geometry_sbo_1_sbc_] + 2 Ca_minus_PSD [geometry_sbo_1_sbc_] <=> CaM_minus_TR2_minus_Ca2_minus_PSD [geometry_sbo_1_sbc_]
   rate = kf * CaM_slash_CaM_minus_PSD * Ca_minus_PSD^2 - kb * CaM_minus_TR2_minus_Ca2_minus_PSD
   with kf = 7.2e-16 litre^3 10^-6 mole^-2 second^-1, kb = 7.2e-16 litre second^-1
   Lets use the fast rate consts here. Since the rates are so different, I am not sure whether the order is relevant. These correspond to the TR2C fragment. We use the Martin et al rates here, plus the Drabicowski binding consts. All are scaled by 3X to cell temp. kf = 2e-10 kb = 72 Stemmer & Klee: K1=.9, K2=1.1. Assume 1.0uM for both. kb/kf=3.6e11. If kb=72, kf = 2e-10 (Exactly the same !)....
9. CaM_slash_CaM_minus_TR2_minus_Ca2_minus_bind_minus_Ca_minus_PSD: CaM_minus_TR2_minus_Ca2_minus_PSD [geometry_sbo_1_sbc_] + Ca_minus_PSD [geometry_sbo_1_sbc_] <=> CaM_minus_Ca3_minus_PSD [geometry_sbo_1_sbc_]
   rate = kf * CaM_minus_TR2_minus_Ca2_minus_PSD * Ca_minus_PSD - kb * CaM_minus_Ca3_minus_PSD
   with kf = 3.6e-17 litre^2 10^-6 mole^-1 second^-1, kb = 1e-16 litre second^-1
   K3 = 21.5, K4 = 2.8. Assuming that the K4 step happens first, we get kb/kf = 2.8 uM = 1.68e6 so kf =6e-6 assuming kb = 10
10. CaM_slash_CaM_minus_Ca3_minus_bind_minus_Ca_minus_PSD: CaM_minus_Ca3_minus_PSD [geometry_sbo_1_sbc_] + Ca_minus_PSD [geometry_sbo_1_sbc_] <=> CaM_minus_Ca4_minus_PSD [geometry_sbo_1_sbc_]
   rate = kf * CaM_minus_Ca3_minus_PSD * Ca_minus_PSD - kb * CaM_minus_Ca4_minus_PSD
   with kf = 4.65012e-18 litre^2 10^-6 mole^-1 second^-1, kb = 1e-16 litre second^-1
   Use K3 = 21.5 uM here from Stemmer and Klee table 3. kb/kf =21.5 * 6e5 so kf = 7.75e-7, kb = 10
11. CaM_slash_neurogranin_minus_bind_minus_CaM_PSD: CaM_slash_neurogranin_PSD [geometry_sbo_1_sbc_] + CaM_slash_CaM_minus_PSD [geometry_sbo_1_sbc_] <=> CaM_slash_neurogranin_minus_CaM_PSD [geometry_sbo_1_sbc_]
   rate = kf * CaM_slash_neurogranin_PSD * CaM_slash_CaM_minus_PSD - kb * CaM_slash_neurogranin_minus_CaM_PSD
   with kf = 3e-18 litre^2 10^-6 mole^-1 second^-1, kb = 1e-17 litre second^-1
   Surprisingly, no direct info on rates from neurogranin at this time. These rates are based on GAP-43 binding studies. As GAP-43 and neurogranin share near identity in the CaM/PKC binding regions, and also similarity in phosph and dephosph rates, I am borrowing GAP-43 kinetic info. See Alexander et al JBC 262:13 6108-6113 1987